# SLC13A/DASS transporter (TC 2.A.47)
Organism: Homo sapiens
Source: UniProt family, family

Members (5):
- SLC13A1, SLC13A2, SLC13A3, SLC13A4, SLC13A5